Reaction: H+ + NADPH + Methyl 4-chloro-3-oxobutanoate <-> NADP+ + Methyl 4-chloro-3-hydroxybutanoate (SABIO-RK)

Candida magnoliae: carbonyl reductase (NADPH) (EC 1.1.1.184), crs1 (Q9C4B3). Source: Purification and characterization of NADPH-dependent carbonyl reductase, involved in stereoselective reduction of ethyl 4-chloro-3-oxobutanoate, from Candida magnoliae (PMID 9532783).
  - NADPH + H+ + Methyl 4-chloro-3-oxobutanoate => Methyl 4-chloro-3-hydroxybutanoate + NADP+; rate law Michaelis-Menten; pH 7, 37 °C; Vmax 0.0009167 mol s^-1 g^-1, concentration(Methyl 4-chloro-3-oxobutanoate) 0.002 M, Km(Methyl 4-chloro-3-oxobutanoate) 0.01 M, concentration(NADPH) 0.00032 M